# Ras homolog gene family, member G
KEGG ortholog K07863
Symbol: RHOG

[Pathways]
- Bacterial invasion of epithelial cells (map05100)
- Salmonella infection (map05132)
- Yersinia infection (map05135)

[Functional classification]
- KEGG Orthology (KO) > Brite Hierarchies > Protein families: signaling and cellular processes > Exosome
- KEGG Orthology (KO) > Brite Hierarchies > Protein families: signaling and cellular processes > GTP-binding proteins
- Exosome > Exosomal proteins > Exosomal proteins of haemopoietic cells  (B-cell, T-cell, DC-cell, reticulocyte, and mast cell)
- Exosome > Exosomal proteins > Exosomal proteins of other body fluids (saliva and urine)
- Exosome > Exosomal proteins > Exosomal proteins of colorectal cancer cells
- Exosome > Exosomal proteins > Exosomal proteins of bladder cancer cells
- GTP-binding proteins > Small (monomeric) G-proteins > Rho Family > Rac/Cdc42 [OT]

[Genes in model organisms]
- Homo sapiens (human): RHOG
- Mus musculus (house mouse): Rhog
- Rattus norvegicus (rat): Rhog
- Danio rerio (zebrafish): rhogc, rhogb, rhogd, rhoga

[References]
- Vincent S et al. Growth-regulated expression of rhoG, a new member of the ras homolog gene family. Mol Cell Biol 12:3138-48 (1992) PMID:1620121
